superpathway of glandular trichomes produced diterpenoids (tobacco)

Organisms with evidence: Nicotiana glutinosa, Nicotiana sylvestris, Nicotiana tabacum
Source: PlantCyc 17.0

Identifier: PWY18C3-14
Pathway class: Diterpenoid Biosynthesis
Sub-pathways: labdenediol and sclareol biosynthesis; cis-abienol biosynthesis; cembratrienediol biosynthesis
Linked pathways: geranylgeranyl pyrophosphate -> geranylgeranyl pyrophosphate biosynthesis
Expected taxonomic range: Solanaceae
References: PMID 16668241, 24242718, 23757397, 22979959, 1255021, 16664523, 3138948, 8372141, 19490913, 24234021, 24254279, 4436652, 25846965, 12569411, 11283597, 20495852, 22672125, 8311442

Summary:
Besides acylsugars (summarized in superpathway of acylsucrose biosynthesis (cultivated tomato) and superpathway of acylsucrose biosynthesis (wild tomato)) diterpenoids are the major specialized metabolites of the Solanaceae family formed in glandular trichomes of leaves, stems and flowers [PMID 16668241, 24242718, 23757397]. The latter compound class distinguishes two major groups, i.e. the macrocyclic cembrenoids (see cembratrienediol biosynthesis) and the dicyclic labdanoids (see labdenediol and sclareol biosynthesis and cis-abienol biosynthesis). Plant specialized tissues such as trichomes have been found to be involved in fending off pathogenic attackers by physically hampering the invasion and by excreting toxic and/or signaling compounds [PMID 16668241, 22979959]. The cembratrienediols α-cembratriene-4,6-diol and β-cembratriene-4,6-diol, formerly referred to as duvatrienediols [PMID 1255021, 16664523, 3138948], are main components of tobacco trichome exudates [PMID 12569411] and suspected to contribute to tobacco aroma and smoke flavor. They also exhibited tumor-promoter inhibitory properties and been found to inhibit enzymes such as aldose reductase, the synthesis of fatty acid compounds such as prostaglandins [PMID 8372141, 19490913] and carry out a wider spectrum of biological activities acting as insect repellants [PMID 11283597], and pheromones and toxins (reviewed in, ). Labdanoids such as cis-abienol, sclareol and labdenediol have been reported to protect Nicotiana species from pathogens such as the fungus Colletotrichum lagenarium [PMID 24234021], prevent the germination of the causative agent for blue mold in Nicotiana [PMID 24254279] and act as insecticide on Nicotiana tabacum plants [PMID 24242718]. Sclareol has also been demonstrated to influence growth-regulatory processes of fungal hyphae and thus prevents fungal infections on Nicotiana glutinosa leaves [PMID 4436652]. Moreover, labdanoids such as sclareol and cis-abienol have commercial value as precursor for compounds that increase the smoke quality during leaf curing and are precursors for the semi-synthesis of Ambrox, an amber substance with a widespread usage in the fragrance industry [PMID 25846965]. The biosynthetic route towards α-cembratriene-4,6-diol and β-cembratriene-4,6-diol is realized by two enzymes, i.e. cembratrienol synthase and cembratrienol hydroxylase. The cembratrienol synthase in Nicotiana tabacum (CYC-1) [PMID 12569411] as well as in Nicotiana sylvestris [PMID 20495852] is able to catalyze the formation of both positional isomers α-cembratriene-ol and β-cembratriene-ol from geranylgeranyl diphosphate [PMID 12569411]. The subsequent 6-hydroxylation of both α-cembratriene-ol and β-cembratriene-ol to form the respective α-cembratriene-4,6-diol and β-cembratriene-4,6-diol is catalyzed by the cembratrienol 6-hydroxylase [PMID 12569411, 11283597]. The formation of cis-abienol has been shown to proceed via two enzymatic reactions, i.e. the conversion of geranylgeranyl diphosphate to copal-8-ol-diphosphate catalyzed by the copal-8-ol diphosphate synthase (CPS2) in Nicotiana tabacum [PMID 22672125] and the subsequent conversion of copal-8-ol-diphosphate to form cis-abienol [PMID 22672125, 8311442]. In cell free extracts of Nicotiana glutinosa the enzymatic activities to convert geranylgeranyl diphosphate into both labdenediol and sclareol using radioactive labeled geranylgeranyl diphosphate have been observed. The partially purified protein clearly demonstrated the catalytic activities but despite efforts to further purify and separate the respective enzymes this goal could not be achieved at the time and remains to be verified.

Reactions in order:
[labdenediol and sclareol biosynthesis]
1. (13E)-8α-hydroxylabd-13-en-15-yl pyrophosphate + H2O => sclareol + pyrophosphate (EC 4.2.3.141; RXN-9454)
   enzyme: sclareol synthase [Nicotiana glutinosa], gene not recorded (protein labdane diterpene synthase); activated by Mg2+; inhibited by EDTA. Note: The enzymatic activities to convert geranylgeranyl diphosphate into both labdenediol and sclareol using radioactive labeled geranylgeranyl diphosphate have been observed in cell-free extracts from trichome-bearing tissues of Nicotiana glutinosa. The protein(s) were partially purified and subjected to biochemical assays which demonstrated the ability to catalyze the cyclization of geranylgeranyl diphosphate to form both labdenediol and sclareol. Utilizing basic purification procedures including chromatographic methods such as gel filtration, anion exchange, hydroxyapatite chromatography, and isoelectric focusing did not separate the activities which catalyzed the formation of labdenediol and sclareol. Hence, it was concluded that there was a labdane diterpene synthase present which was able to carry out both reactions. However, it remains to be shown whether or not one or more similar proteins are involved in the formation of the two reaction products and if the protein(s) catalyze both reactions from geranylgeranyl diphosphate to labdenediol or sclareol via the supposed intermediate copal-8-ol-diphosphate.
2. (13E)-8α-hydroxylabd-13-en-15-yl pyrophosphate + H2O => (13E)-labdene-8alpha,15-diol + pyrophosphate (EC 4.2.3; RXN18C3-50)
   enzyme: labdenediol synthase [Nicotiana glutinosa], gene not recorded (protein labdane diterpene synthase); activated by Mg2+; inhibited by EDTA. Note: The enzymatic activities to convert geranylgeranyl diphosphate into both labdenediol and sclareol using radioactive labeled geranylgeranyl diphosphate have been observed in cell-free extracts from trichome-bearing tissues of Nicotiana glutinosa. The protein(s) were partially purified and subjected to biochemical assays which demonstrated the ability to catalyze the cyclization of geranylgeranyl diphosphate to form both labdenediol and sclareol. Utilizing basic purification procedures including chromatographic methods such as gel filtration, anion exchange, hydroxyapatite chromatography, and isoelectric focusing did not separate the activities which catalyzed the formation of labdenediol and sclareol. Hence, it was concluded that there was a labdane diterpene synthase present which was able to carry out both reactions. However, it remains to be shown whether or not one or more similar proteins are involved in the formation of the two reaction products and if the protein(s) catalyze both reactions from geranylgeranyl diphosphate to labdenediol or sclareol via the supposed intermediate copal-8-ol-diphosphate.
[cis-abienol biosynthesis]
3. geranylgeranyl pyrophosphate + H2O => (13E)-8α-hydroxylabd-13-en-15-yl pyrophosphate (EC 4.2.1.133; RXN-11772)
   enzyme: copal-8-ol diphosphate synthase [Nicotiana tabacum], encoded by CPS2; activated by Mg2+; evidence: PMID 8311442, 22672125, 20014852. Note: The enzymatic activities forming cis-abienol from geranylgeranyl diphosphate have been detected in cell free extracts obtained from trichome-heavy tissues of Nicotiana tabacum. Based on this previous finding a BLAST search for trichome-specific genes with sequence similarities to genes encoding for kaurene- and copalyl diphosphate synthase-like enzymes was conducted resulting in respective hits on partial cDNA's in Nicotiana sylvestris. Since this species is unable to produce cis-abienol the corresponding orthologue genes in Nicotiana tabacum, a cis-abienol producing species, were identified and used for the determination of their respective molecular function. It could be shown via GFP (green fluorescence protein) fusion constructs that the expression of CPS2, a presumed copal-8-ol-diphosphate synthase, was very high and specific in trichomes. To determine the substrate specificity of the CPS2 encoded protein the gene was expressed in E. coli, purified to homogeneity and subjected to biochemical assays. The in vitro experiments demonstrated the formation of copal-8-ol-diphosphate from geranylgeranyl diphosphate. In addition, the expression of CPS2 together with the second gene (ABS) involved in cis-abienol formation enabled the cis-abienol non producing Nicotiana sylvestris plants to accumulate cis-abienol. Metabolic profiling of transformed Nicotiana sylvestris plants clearly showed the formation of cis-abienol, but only when both genes, i.e. CPS2 and ABS were co-expressed in the plant. Moreover, mutations or polymorphism in CPS2 interrupted the formation of cis-abienol in Nicotiana tabacum and indicated the importance of the respective allele which appears to correlate with the Abl locus previously shown to control the production of cis-abienol in Nicotiana tabacum.
   enzyme: copal-8-ol diphosphate synthase [Cistus creticus], encoded by CLS; evidence: PMID 20595348. Note: A cDNA clone was isolated from a trichome library of Cistus creticus and recombinantly expressed in E.coli. The expressed protein was characterized after purification on an affinity chromtographic column. The protein shares 59 - 70% identity with B type diterpene synthase and is capable of catalyzing the conversion of all-trans-geranyl-geranyl diphosphate to the diterpene copal-8-ol-diphosphate.
4. (13E)-8α-hydroxylabd-13-en-15-yl pyrophosphate => cis-abienol + pyrophosphate (EC 4.2.3.140; RXN-13770)
   enzyme: cis-abienol synthase [Nicotiana tabacum], encoded by ABS; activated by Mg2+; evidence: PMID 8311442, 22672125. Note: The enzymatic activities forming cis-abienol from geranylgeranyl diphosphate have been detected in cell free extracts obtained from trichome-heavy tissues of Nicotiana tabacum. A BLAST search conducted for trichome-specific genes similar to genes encoding for kaurene- and copalyl diphosphate synthase-like enzymes resulted hits on partial cDNA's in the non-producer of cis-abienol species Nicotiana sylvestris. The corresponding orthologue gene in Nicotiana tabacum, a cis-abienol producing species, i.e. ABS was identified and utilized to determine the respective molecular function. Using GFP (green fluorescence protein) fusion constructs showed that the expression of ABS, a presumed cis-abienol synthase, was very high and specific in trichomes. The substrate specificity of the ABS encoded protein was determined using recombinant protein after heterologous expression of ABS in E. coli. The in vitro experiments demonstrated the formation of cis-abienol from copal-8-ol-diphosphate showing that the ABS encoded protein acted as cis-abienol synthase in the pathway. In addition, the expression of ABS together with the second gene (CPD2) involved in cis-abienol formation enabled the cis-abienol non producing Nicotiana sylvestris plants to accumulate cis-abienol. Metabolic profiling of transformed Nicotiana sylvestris plants clearly showed the formation of cis-abienol, but only when both genes, i.e. CPS2 and ABS were co-expressed in the plant. Unlike the CPS2 encoded protein no polymorphisms were found of ABS in cis-abienol producing or non-producing species, indicating that the committed step of the pathway is the formation of copal-8-ol-diphosphate catalyzed by the copal-8-ol diphosphate hydratase (CPS2).
[cembratrienediol biosynthesis]
5. geranylgeranyl pyrophosphate + H2O => β-cembratriene-ol + pyrophosphate (EC 4.2.3; RXN18C3-21)
   enzyme: β-cembratriene-ol synthase [Nicotiana sylvestris], encoded by CBTS-2a; evidence: PMID 12569411, 20495852. Note: The cembratrienol synathase gene (CYC-1) from Nicotiana tabacum was used to identify corresponding genes in Nicotiana sylvestris. Of the four cDNA's three, i.e. CBTS-2a, CBTS-2b and CBTS-3 have been shown to encode for cembratrienol synthases and one (CBTS-4) was shown to be a pseudogene. Promoters for all three cembratrienol synthases could be determined. The promoter for CBTS-2a was shown to be specific for trichome glandular cell expression by cloning and reporter gene expression in Nicotiana sylvestris via Agrobacterium directed leaf-disc transformation. Cembratriene-diol free Nicotiana sylvestris lines were generated by silencing the three CBTS genes via an intron hairpin construct based on exon 2, which is highly conserved between the three CBTSs, in antisense orientation. In this transformed Nicotiana sylvestris lines metabolic profiling revealed an almost undetectable level of both cembratrienols (α-cembratriene-ol, β-cembratriene-ol) and cembratrienediols (α-cembratriene-4,6-diol, β-cembratriene-4,6-diol) indicating that the identified CBTSs including CBTS-2a indeed encoded a cembratrienol synthase catalyzing the formation of α-cembratriene-ol and β-cembratriene-ol from geranylgeranyl diphosphate.
   enzyme: β-cembratriene-ol synthase [Nicotiana sylvestris], encoded by CBTS-3; evidence: PMID 12569411, 20495852. Note: The cembratrienol synathase gene (CYC-1) from Nicotiana tabacum was used to identify corresponding genes in Nicotiana sylvestris. Of the four cDNA's three, i.e. CBTS-2a, CBTS-2b and CBTS-3 have been shown to encode for cembratrienol synthases and one (CBTS-4) was shown to be a pseudogene. Promoters for all three cembratrienol synthases could be determined. The promoter for CBTS-3 was shown to be specific for trichome glandular cell expression by cloning and reporter gene expression in Nicotiana sylvestris via Agrobacterium directed leaf-disc transformation. Cembratriene-diol free Nicotiana sylvestris lines were generated by silencing the three CBTS genes via an intron hairpin construct based on exon 2, which is highly conserved between the three CBTSs, in antisense orientation. In this transformed Nicotiana sylvestris lines metabolic profiling revealed an almost undetectable level of both cembratrienols (α-cembratriene-ol, β-cembratriene-ol) and cembratrienediols (α-cembratriene-4,6-diol, β-cembratriene-4,6-diol) indicating that the identified CBTSs including CBTS-3 indeed encoded a cembratrienol synthase catalyzing the formation of α-cembratriene-ol and β-cembratriene-ol from geranylgeranyl diphosphate.
   enzyme: β-cembratriene-ol synthase [Nicotiana sylvestris], encoded by CBTS-2b; evidence: PMID 12569411, 20495852. Note: The cembratrienol synathase gene (CYC-1) from Nicotiana tabacum was used to identify corresponding genes in Nicotiana sylvestris. Of the four cDNA's three, i.e. CBTS-2a, CBTS-2b and CBTS-3 have been shown to encode for cembratrienol synthases and one (CBTS-4) was shown to be a pseudogene. Promoters for all three cembratrienol synthases could be determined. The promoter for CBTS-2b was shown to be specific for trichome glandular cell expression by cloning and reporter gene expression in Nicotiana sylvestris via Agrobacterium directed leaf-disc transformation. Cembratriene-diol free Nicotiana sylvestris lines were generated by silencing the three CBTS genes via an intron hairpin construct based on exon 2, which is highly conserved between the three CBTSs, in antisense orientation. In this transformed Nicotiana sylvestris lines metabolic profiling revealed an almost undetectable level of both cembratrienols (α-cembratriene-ol, β-cembratriene-ol) and cembratrienediols (α-cembratriene-4,6-diol, β-cembratriene-4,6-diol) indicating that the identified CBTSs including CBTS-2b indeed encoded a cembratrienol synthase catalyzing the formation of α-cembratriene-ol and β-cembratriene-ol from geranylgeranyl diphosphate.
   enzyme: β-cembratriene-ol synthase [Nicotiana tabacum], encoded by CYC-1; evidence: PMID 11283597, 12569411. Note: Sequence analysis with a glandular trichome subtraction cDNA library of Nicotiana tabacum allowed for the identification of a cyclase-like cDNA. The identified gene CYC-1 was suppressed in transformed Nicotiana tabacum plants using RNAi-silencing. The metabolic profiling of the trichome exudates from the RNAi-silenced plants showed a strong decrease in both the cembratriene-ols α-cembratriene-ol and β-cembratriene-ol and the cembratriene-diols α-cembratriene-4,6-diol and β-cembratriene-4,6-diol. The decline of cembratriene-ols and cembratriene-diols was directly correlated with the expression of CYC-1, which was almost non-existence in the CYC-1 RNAi-silenced plants, indicating the molecular function of the CYC-1 encoded protein as the cembratrienol synthase in the pathway. In addition, other Nicotiana tabacum metabolites produced from geranylgeranyl diphosphate such as cis-abienol and labdenediol catalyzed by the diterpene cyclases cis-abienol cyclase and labdenediol cyclase became more prominent in the trichome metabolic profile. That is very probably a result of the improved availability of geranylgeranyl diphosphate for the two diterpene cyclases due to the inactivated cembratrienol synthase which catalyzes the formation of the positional isomers α-cembratriene-ol and β-cembratriene-ol from geranylgeranyl diphosphate.
6. β-cembratriene-ol + dioxygen + NAD(P)H + H+ => β-cembratriene-4,6-diol + H2O + NAD(P)+ (EC 1.14.13; RXN18C3-23)
   enzyme: β- cembratriene-ol 6-hydroxylase [Nicotiana tabacum], encoded by CYP71D16; evidence: PMID 11283597, 12569411, 12177128. Note: The function of a P450 dependent monooxygenase involved in the biosynthesis of cembratriene-diols has been determined in trichome glands of Nicotiana tabacum line T.I. 1068. The cytochrome P450 gene (CYP71D16) was identified using a trichome-specific cDNA subtraction approach. Utilizing antisense suppression and co-suppression of CYP71D16 resulted in significant decreased amounts of both α-cembratriene-4,6-diol and β-cembratriene-4,6-diol and a concurrent increase of the respective precursors α-cembratriene-ol and β-cembratriene-ol. The molecular function of the CYP71D16 encoded protein as cembratrienol 6-hydroxylase to carry out the oxidation on the 6 position of both α-cembratriene-ol and β-cembratriene-ol yielding the respective cembratriene-diols was confirmed in transformed Nicotiana tabacum plants. Here the suppression of the CYP71D16 gene was achieved by RNAi-silencing which again showed the accumulation of the α- and β-isomers of cembratrienol whereas the expected products, i.e. α-cembratriene-4,6-diol and β-cembratriene-4,6-diol were almost undetectable in the trichome exudates of the RNAi-silenced plants. In addition, the promoter of CYP71D16 was identified and demonstrated to direct the tissue-specific expression of CYP71D16 in the glandular trichomes of Nicotiana tabacum.
7. geranylgeranyl pyrophosphate + H2O => α-cembratriene-ol + pyrophosphate (EC 4.2.3; RXN18C3-20)
   enzyme: α-cembratriene-ol synthase [Nicotiana sylvestris], encoded by CBTS-2a; evidence: PMID 12569411, 20495852. Note: The cembratrienol synathase gene (CYC-1) from Nicotiana tabacum was used to identify corresponding genes in Nicotiana sylvestris. Of the four cDNA's three, i.e. CBTS-2a, CBTS-2b and CBTS-3 have been shown to encode for cembratrienol synthases and one (CBTS-4) was shown to be a pseudogene. Promoters for all three cembratrienol synthases could be determined. The promoter for CBTS-2a was shown to be specific for trichome glandular cell expression by cloning and reporter gene expression in Nicotiana sylvestris via Agrobacterium directed leaf-disc transformation. Cembratriene-diol free Nicotiana sylvestris lines were generated by silencing the three CBTS genes via an intron hairpin construct based on exon 2, which is highly conserved between the three CBTSs, in antisense orientation. In this transformed Nicotiana sylvestris lines metabolic profiling revealed an almost undetectable level of both cembratrienols (α-cembratriene-ol, β-cembratriene-ol) and cembratrienediols (α-cembratriene-4,6-diol, β-cembratriene-4,6-diol) indicating that the identified CBTSs including CBTS-2a indeed encoded a cembratrienol synthase catalyzing the formation of α-cembratriene-ol and β-cembratriene-ol from geranylgeranyl diphosphate.
   enzyme: α-cembratriene-ol synthase [Nicotiana sylvestris], encoded by CBTS-3; evidence: PMID 12569411, 20495852. Note: The cembratrienol synathase gene (CYC-1) from Nicotiana tabacum was used to identify corresponding genes in Nicotiana sylvestris. Of the four cDNA's three, i.e. CBTS-2a, CBTS-2b and CBTS-3 have been shown to encode for cembratrienol synthases and one (CBTS-4) was shown to be a pseudogene. Promoters for all three cembratrienol synthases could be determined. The promoter for CBTS-3 was shown to be specific for trichome glandular cell expression by cloning and reporter gene expression in Nicotiana sylvestris via Agrobacterium directed leaf-disc transformation. Cembratriene-diol free Nicotiana sylvestris lines were generated by silencing the three CBTS genes via an intron hairpin construct based on exon 2, which is highly conserved between the three CBTSs, in antisense orientation. In this transformed Nicotiana sylvestris lines metabolic profiling revealed an almost undetectable level of both cembratrienols (α-cembratriene-ol, β-cembratriene-ol) and cembratrienediols (α-cembratriene-4,6-diol, β-cembratriene-4,6-diol) indicating that the identified CBTSs including CBTS-3 indeed encoded a cembratrienol synthase catalyzing the formation of α-cembratriene-ol and β-cembratriene-ol from geranylgeranyl diphosphate.
   enzyme: α-cembratriene-ol synthase [Nicotiana sylvestris], encoded by CBTS-2b; evidence: PMID 12569411, 20495852. Note: The cembratrienol synathase gene (CYC-1) from Nicotiana tabacum was used to identify corresponding genes in Nicotiana sylvestris. Of the four cDNA's three, i.e. CBTS-2a, CBTS-2b and CBTS-3 have been shown to encode for cembratrienol synthases and one (CBTS-4) was shown to be a pseudogene. Promoters for all three cembratrienol synthases could be determined. The promoter for CBTS-2b was shown to be specific for trichome glandular cell expression by cloning and reporter gene expression in Nicotiana sylvestris via Agrobacterium directed leaf-disc transformation. Cembratriene-diol free Nicotiana sylvestris lines were generated by silencing the three CBTS genes via an intron hairpin construct based on exon 2, which is highly conserved between the three CBTSs, in antisense orientation. In this transformed Nicotiana sylvestris lines metabolic profiling revealed an almost undetectable level of both cembratrienols (α-cembratriene-ol, β-cembratriene-ol) and cembratrienediols (α-cembratriene-4,6-diol, β-cembratriene-4,6-diol) indicating that the identified CBTSs including CBTS-2b indeed encoded a cembratrienol synthase catalyzing the formation of α-cembratriene-ol and β-cembratriene-ol from geranylgeranyl diphosphate.
   enzyme: α-cembratriene-ol synthase [Nicotiana tabacum], encoded by CYC-1; evidence: PMID 11283597, 12569411. Note: Sequence analysis with a glandular trichome subtraction cDNA library of Nicotiana tabacum allowed for the identification of a cyclase-like cDNA. The identified gene CYC-1 was suppressed in transformed Nicotiana tabacum plants using RNAi-silencing. The metabolic profiling of the trichome exudates from the RNAi-silenced plants showed a strong decrease in both the cembratriene-ols α-cembratriene-ol and β-cembratriene-ol and the cembratriene-diols α-cembratriene-4,6-diol and β-cembratriene-4,6-diol. The decline of cembratriene-ols and cembratriene-diols was directly correlated with the expression of CYC-1, which was almost non-existence in the CYC-1 RNAi-silenced plants, indicating the molecular function of the CYC-1 encoded protein as the cembratrienol synthase in the pathway. In addition, other Nicotiana tabacum metabolites produced from geranylgeranyl diphosphate such as cis-abienol and labdenediol catalyzed by the diterpene cyclases cis-abienol cyclase and labdenediol cyclase became more prominent in the trichome metabolic profile. That is very probably a result of the improved availability of geranylgeranyl diphosphate for the two diterpene cyclases due to the inactivated cembratrienol synthase which catalyzes the formation of the positional isomers α-cembratriene-ol and β-cembratriene-ol from geranylgeranyl diphosphate.
8. α-cembratriene-ol + dioxygen + NAD(P)H + H+ => α-cembratriene-4,6-diol + H2O + NAD(P)+ (EC 1.14.13; RXN18C3-22)
   enzyme: α-cembratriene-ol 6-hydroxylase [Nicotiana tabacum], encoded by CYP71D16; evidence: PMID 11283597, 12569411, 12177128. Note: The function of a P450 dependent monooxygenase involved in the biosynthesis of cembratriene-diols has been determined in trichome glands of Nicotiana tabacum line T.I. 1068. The cytochrome P450 gene (CYP71D16) was identified using a trichome-specific cDNA subtraction approach. Utilizing antisense suppression and co-suppression of CYP71D16 resulted in significant decreased amounts of both α-cembratriene-4,6-diol and β-cembratriene-4,6-diol and a concurrent increase of the respective precursors α-cembratriene-ol and β-cembratriene-ol. The molecular function of the CYP71D16 encoded protein as cembratrienol 6-hydroxylase to carry out the oxidation on the 6 position of both α-cembratriene-ol and β-cembratriene-ol yielding the respective cembratriene-diols was confirmed in transformed Nicotiana tabacum plants. Here the suppression of the CYP71D16 gene was achieved by RNAi-silencing which again showed the accumulation of the α- and β-isomers of cembratrienol whereas the expected products, i.e. α-cembratriene-4,6-diol and β-cembratriene-4,6-diol were almost undetectable in the trichome exudates of the RNAi-silenced plants. In addition, the promoter of CYP71D16 was identified and demonstrated to direct the tissue-specific expression of CYP71D16 in the glandular trichomes of Nicotiana tabacum.

Genes (8): CPS2, CLS, ABS, CBTS-2a, CBTS-3, CBTS-2b, CYC-1, CYP71D16
